A glycan

[Properties]
- Mass: 1055 (Cer)
- Composition: (Gal)3 (Glc)1 (GlcNAc)2 (Cer)1

[Classification]
- Lipids > SP  Sphingolipids > SP05 Neutral glycosphingolipids > SP0504 Galbeta1-3GlcNAcbeta1-3Galbeta1-4Glc- (Lacto series)

This glycan is Lactohexaglycosylceramide.
KEGG glycan G02912
Also called: (Gal)3 (Glc)1 (GlcNAc)2 (Cer)1

[Cross-references]
- CCSD
- GlyTouCan: G95014LS
- LIPIDMAPS: LMSP0504AL00
- JCGGDB: JCGG-STR000819
